MNXR192921: reaction in the MetaNetX namespace

Reaction: 4alpha-methyl-14alpha-hydroxymethyl-5alpha-cholesta-8,24-dien-3beta-ol (MNXM1132201) + a reduced flavin (MNXM728238) + O2 (MNXM735438) = 14alpha-formyl-4alpha-methyl-5alpha-cholesta-8,24-dien-3beta-ol (MNXM1132202) + an oxidized flavin (MNXM729100) + 2 H2O (WATER)
Not balanced or not checked.
Compounds:
- 4alpha-methyl-14alpha-hydroxymethyl-5alpha-cholesta-8,24-dien-3beta-ol (MNXM1132201; metacycM:CPD-22765), C29H48O2, charge 0, SMILES CC(C)=CCC[C@@H](C)[C@H]1CC[C@@]2(CO)C3=C(CC[C@]12C)[C@@]1(C)CC[C@H](O)[C@@H](C)[C@@H]1CC3
- a reduced flavin (MNXM728238; chebi:62787), C12H11N4O2*, charge 0, SMILES [*]N1C2=CC(C)=C(C)C=C2NC2=C1NC(=O)NC2=O
- O2 (MNXM735438; chebi:15379), O2, charge 0, SMILES O=O
- 14alpha-formyl-4alpha-methyl-5alpha-cholesta-8,24-dien-3beta-ol (MNXM1132202; metacycM:CPD-22766), C29H46O2, charge 0, SMILES CC(C)=CCC[C@@H](C)[C@H]1CC[C@@]2(C=O)C3=C(CC[C@]12C)[C@@]1(C)CC[C@H](O)[C@@H](C)[C@@H]1CC3
- an oxidized flavin (MNXM729100; chebi:60531), C12H8N4O2*, charge -1, SMILES [*]N1C2=CC(C)=C(C)C=C2N=C2C(=O)[N-]C(=O)N=C21
- H2O (WATER; mnx:WATER), H2O, charge 0, SMILES [H]O[H]

The same reaction in each source database:
- MetaCyc RXN-21166: 4alpha-methyl-14alpha-hydroxymethyl-5alpha-cholesta-8,24-dien-3beta-ol + dioxygen + a reduced [NADPH-hemoprotein reductase] => 14alpha-formyl-4alpha-methyl-5alpha-cholesta-8,24-dien-3beta-ol + 2 H2O + an oxidized [NADPH-hemoprotein reductase]
